# Pantothenate and CoA biosynthesis
Organism: Homo sapiens
Source: KEGG-PC, pathway

Members (11):
AASDHPPT, BCAT2, COASY, DPYD, DPYS, ENPP1, PPCDC, PPCS, Q6P1K9, UPB1, VNN2